# NXF1
Organism: Homo sapiens

Complexes listed under this subunit:
1. RBM15/NXF1: RBM15, NXF1 [SIGNOR]
2. TNPO1, NXF1 [PDB; PDB:2z5k, PDB:2z5m]
3. RAE1, HNRNPUL1, NXF1, NXT1 [KEGG-MEDICUS]
4. NXF1 x2 [PDB; PDB:3rw6, PDB:1fo1, PDB:1ft8, PDB:1koo, PDB:1koh, PDB:3rw7]
5. NXF1-NXT2 mRNA nuclear export factor complex: NXT2 x2, NXF1 x2 [ComplexPortal; PMID 14755292]
6. NXF1-NXT1 mRNA nuclear export factor complex: NXF1 x2, NXT1 x2 [ComplexPortal, PDB, hu.MAP2; PMID 14755292, 25628361; PDB:9i8a, PDB:4wyk, PDB:1jn5, PDB:1jkg]
7. HT_DM_Cluster16: GMNN, ZMYND10, ZMYM6, PCBP3, PCBP4, ZNF280A, CDR2, CENPE, STK4, STK3, ZMYM3, SLMAP, PCBP1, PCBP2, QRICH1, ZMYM1, ZMYM4, ZNF280D, POGZ, TLK2, CDR2L, ZNF280B, UBQLNL, RPUSD2, TMEM35B, ZNF280C, SIKE1, NXF2 x2, CDT1, UBQLN3, NXF3, UBQLN4, FGFR1OP2, NXF1, ZMYM2, UBQLN2, ZMYM5, TLK1, UBQLN1 [Compleat; PMID 22036573]